TTF1
Type: protein
Organism: Homo sapiens
Identifier: Q15361
Protein name: Transcription termination factor 1

Curated causal relations that act on it:
- WWTR1 (WW domain-containing transcription regulator protein 1) up-regulates TTF1 by binding.
  Evidence (PMID 19010321; Homo sapiens, lung): Taz is a coactivator for pax8 and ttf-1, two transcription factors involved in thyroid differentiation. / we show that this interaction leads to a significant enhancement of the transcriptional activity of pax8 and ttf-1 on the thyroglobulin promoter thus suggesting a role of taz in the control of genes involved in thyroid development and differentiation.